Pathway figure: CIL-102-Induced Cell Cycle Arrest and Apoptosis in Colorectal Cancer Cells via Upregulation of p21 and GADD45
Paper: CIL-102-Induced Cell Cycle Arrest and Apoptosis in Colorectal Cancer Cells via Upregulation of p21 and GADD45. Wen-Shih Huang, et al. PLoS One. 2017;12(1):e0168989. PMC5221879, F7
Text mining of the figure suggests these Homo sapiens genes: MAPK8, CASP2, EP300, MAPK9, CASP3, CASP14, CASP4, GADD45A, CASP1, POLD1, NFKB1, CASP9, CASP7, CASP10, CASP12, FASLG, CASP5, CASP6, CASP8

Caption: The effect of CIL-102 on the activation JNK1/2, and p50 NF-κB/p300 pathways, which leads to p21 and GADD45 expression and cdc2/cyclin B inactivation and increases cell cycle arrest in human DLD-1. CIL-102 triggered the extrinsic apoptosis pathway through activation of Fas-L and induction of Bid cleavage, cytochrome c release and caspase-8, -3, -9 activation.
